Pathway figure: Glutathione peroxidase 4‐dependent glutathione high‐consumption drives acquired platinum chemoresistance in lung cancer‐derived brain metastasis
Paper: Glutathione peroxidase 4‐dependent glutathione high‐consumption drives acquired platinum chemoresistance in lung cancer‐derived brain metastasis. Wenwen Liu, et al. Clin Transl Med. 2021 Sep;11(9):e517. PMC8473645, F8
Candidate Homo sapiens genes, from OCR of the figure and alias matching: GPX4, NR2F2, GSTM1
Candidate Mus musculus genes, from OCR of the figure and alias matching: It, Gpx4, Nr2f2, Gstm1

Caption: Illustration of the potential mechanisms by which GPX4 induces platinum chemotherapeutic resistance in lung cancer brain metastasis. In brain metastatic lung cancer cells, hyperactive Wnt pathway motives the transcription factor NR2F2 binding to the promoter of target gene GPX4, promoting the transcription of GPX4. GPX4 stabilizes and posttranslationally regulates the level of GSTM1. Upregulation of both GPX4 and GSTM1 inhibits ferroptosis characterized with lipid peroxidation at the cost of high consumption of glutathione (GSH), leading to the chemotherapeutic resistance to platinum drugs
